N6,N6,O-tridemethylpuromycin (cpd22544) in ModelSEED biochemistry

formula C19H24N7O5, charge 1, mass 429.0; SMILES Nc1ncnc2c1ncn2[C@@H]1O[C@H](CO)[C@@H](NC(=O)[C@@H]([NH3+])Cc2ccc(O)cc2)[C@H]1O; InChIKey GCCJIIJWAJOTAC-YCOMJZELSA-O

MetaCyc CPD-10080

Formed in:
- L-Tyrosine + 3'-amino-3'-deoxy adenosine <=> H2O + N6,N6,O-tridemethylpuromycin (rxn25577)
Consumed in:
- Acetyl-CoA + N6,N6,O-tridemethylpuromycin <=> CoA + H+ + N-acetyl-N6,N6,O-tridemethylpuromycin (rxn25578)